Disease: Mansonelliasis
KEGG disease H01061
Category: Parasitic infectious disease

Mansonelliasis is one of the filarial nematode infections widespread in many parts of Sub-Saharan Africa and in parts of Central and South America. The nematode, Mansonella perstans, is transmitted by tiny blood-sucking flies (biting midges). Infections are usually asymptomatic with no distinct and specific clinical picture but may cause transient upper abdominal pain, subcutaneous swellings, eosinophilia, and skin rashes.

[Pathogens]
* Mansonella perstans

[Parent group]
* Filariasis

[Classification]
* Human diseases in ICD-11 classification > 01 Certain infectious or parasitic diseases > Parasitic diseases > Helminthiases > Diseases due to nematodes > 1F66  Filariasis
* Genome-based classification of infectious diseases > Parasitic infections (animals) > Infections caused by nematodes

[Comment]
* Vector: genus Culicoides (biting midges)

[Cross-references]
* ICD-11: 1F66.1
* MeSH: D008368

[References]
* Simonsen PE et al. Mansonella perstans filariasis in Africa. Acta Trop 120 Suppl 1:S109-20 (2011) doi:10.1016/j.actatropica.2010.01.014
